Paspalinine
KEGG compound C20554

## Properties
* Formula: C27H31NO4
* Exact mass: 433.2253
* Mol weight: 433.54

## Reactions
* Paspalicine + Oxygen + NADPH + H+ <=> Paspalinine + NADP+ + H2O (R10362, EC 1.14.13.-)
* Paspalinine + Dimethylallyl diphosphate <=> Aflatrem + Diphosphate (R10365, EC 2.5.1.-)

## Pathways
* Indole diterpene alkaloid biosynthesis (map00403)
* Biosynthesis of secondary metabolites (map01110)

## Classification
* Natural toxins > Fungal toxins > Mycotoxins > Indole diterpene alkaloids

## Cross-references
* CAS: 63722-91-8
* PubChem: 172232293
